Curated chemical-gene interactions, Comparative Toxicogenomics Database
Organism: Mus musculus

Effects on cell and tissue processes:
- AM 251 inhibits the reaction [the compound results in increased adult locomotory behavior] (PMID 20147543)
- CNR1 protein affects the reaction [the compound results in increased adult locomotory behavior] (PMID 20147543)
- the compound results in increased adult locomotory behavior (PMID 20147543)
- [the compound results in increased adult locomotory behavior] which results in increased abundance of glyceryl 2-arachidonate, in Corpus Striatum (PMID 20147543)
- [Dronabinol co-treated with the compound] results in decreased exploration behavior (PMID 30610611)
- [Dronabinol co-treated with the compound] results in decreased memory (PMID 30610611)
- the compound inhibits the reaction [Cannabidiol inhibits the reaction [Dronabinol results in decreased memory]] (PMID 30610611)
- the compound results in decreased memory (PMID 30610611)

Compound: SCH 442416 (MeSH C416650)
